Glycan: (Man)1 (Rha)2 (*)2
KEGG glycan G11699

[Properties]
  Composition: (Man)1 (Rha)2 (*)2

[Cross-references]
  GlyTouCan: G09001VC
  JCGGDB: JCGG-STR016934

[References]
  Knirel YA et al. Structure of the O-polysaccharide of Pseudomonas putida FERM P-18867. Carbohydr Res 337:1589-91 (2002) PMID:12350329
